Organism: Homo sapiens
Source: DisGeNet, disease

Members (2):
IFNAR2, STAT2

Category: IMMUNODEFICIENCY 44